RHEA:18945: procollagen-proline 4-dioxygenase

Enzyme classification: EC 1.14.11.2, procollagen-proline 4-dioxygenase
Equation: L-prolyl-[collagen] + 2-oxoglutarate + O2 = trans-4-hydroxy-L-prolyl-[collagen] + succinate + CO2
Left side:
- L-prolyl-[collagen]: GENERIC:11676; reactive part L-proline residue (CHEBI:50342)
- 2-oxoglutarate [2-oxoglutarate(2−)]: CHEBI:16810; formula C5H4O5, charge -2; SMILES O=C([O-])CCC(=O)C(=O)[O-]
- O2 [dioxygen]: CHEBI:15379; formula O2, charge 0; SMILES O=O
Right side:
- trans-4-hydroxy-L-prolyl-[collagen]: GENERIC:11680; reactive part trans-4-hydroxy-L-proline residue (CHEBI:61965)
- succinate [succinate(2−)]: CHEBI:30031; formula C4H4O4, charge -2; SMILES O=C([O-])CCC(=O)[O-]
- CO2 [carbon dioxide]: CHEBI:16526; formula CO2, charge 0; SMILES O=C=O
Reaction SMILES (left to right): *C(=O)[C@@H]1CCCN1*.O=C([O-])CCC(=O)C(=O)[O-].O=O>>*C(=O)[C@@H]1C[C@@H](O)CN1*.O=C([O-])CCC(=O)[O-].O=C=O
Status: approved, chemically balanced.
Gene Ontology function: GO:0004656 procollagen-proline 4-dioxygenase activity
Cross-references: MetaCyc 1.14.11.2-RXN; KEGG R03219
Specific form of: L-prolyl-[protein] + 2-oxoglutarate + O2 = trans-4-hydroxy-L-prolyl-[protein] + succinate + CO2 (RHEA:63484)

Enzymes curated in Swiss-Prot (29 proteins, 9 organisms):
- Arabidopsis thaliana (Mouse-ear cress): P4H13, Prolyl 4-hydroxylase 13 (F4ILF8; by similarity); P4H6, Probable prolyl 4-hydroxylase 6 (F4J0A8; by similarity); P4H2, Prolyl 4-hydroxylase 2 (F4JAU3; experimental; PMID:15528200); P4H8, Probable prolyl 4-hydroxylase 8 (F4JNU8; by similarity); P4H10, Probable prolyl 4-hydroxylase 10 (F4JZ24; by similarity); P4H5, Prolyl 4-hydroxylase 5 (Q24JN5; by similarity); P4H12, Probable prolyl 4-hydroxylase 12 (Q8GXT7; by similarity); P4H7, Probable prolyl 4-hydroxylase 7 (Q8L970; by similarity); P4H4, Probable prolyl 4-hydroxylase 4 (Q8LAN3; by similarity); P4H9, Probable prolyl 4-hydroxylase 9 (Q8VZJ7; by similarity); P4H3, Probable prolyl 4-hydroxylase 3 (Q9LN20; by similarity); P4H11, Probable prolyl 4-hydroxylase 11 (Q9SZT0; by similarity); P4H1, Prolyl 4-hydroxylase 1 (Q9ZW86; experimental; PMID:11976332)
- Gallus gallus (Chicken): P4HA1, Prolyl 4-hydroxylase subunit alpha-1 (P16924; by similarity); P4HA2, Prolyl 4-hydroxylase subunit alpha-2 (Q5ZLK5; experimental; PMID:9211872)
- Homo sapiens (Human): P4HA2, Prolyl 4-hydroxylase subunit alpha-2 (O15460; experimental; PMID:9211872); P4HA1, Prolyl 4-hydroxylase subunit alpha-1 (P13674; experimental; PMID:9211872); P4HA3, Prolyl 4-hydroxylase subunit alpha-3 (Q7Z4N8; physiological direction left-to-right; experimental; PMID:14500733)
- Mus musculus (Mouse): P4ha1, Prolyl 4-hydroxylase subunit alpha-1 (Q60715; physiological direction left-to-right; experimental; PMID:7753822); P4ha2, Prolyl 4-hydroxylase subunit alpha-2 (Q60716; physiological direction left-to-right; experimental; PMID:7753822); P4ha3, Prolyl 4-hydroxylase subunit alpha-3 (Q6W3F0; physiological direction left-to-right; by similarity)
- Acanthamoeba polyphaga mimivirus (APMV): MIMI_L593, Putative prolyl 4-hydroxylase (Q5UP57)
- Bos taurus (Bovine): P4HA1, Prolyl 4-hydroxylase subunit alpha-1 (Q1RMU3; by similarity); P4HA3, Prolyl 4-hydroxylase subunit alpha-3 (Q75UG4; physiological direction left-to-right; by similarity)
- Caenorhabditis elegans: dpy-18, Prolyl 4-hydroxylase subunit alpha-1 (Q10576); phy-2, Prolyl 4-hydroxylase subunit alpha-2 (Q20065)
- Pongo abelii (Sumatran orangutan) (Pongo pygmaeus abelii): P4HA1, Prolyl 4-hydroxylase subunit alpha-1 (Q5RAG8; by similarity)
- Rattus norvegicus (Rat): P4ha1, Prolyl 4-hydroxylase subunit alpha-1 (P54001; by similarity); P4ha3, Prolyl 4-hydroxylase subunit alpha-3 (Q6W3E9; physiological direction left-to-right; by similarity)

Literature: PMID:19160570, PMID:15528200, PMID:11976332, PMID:200425, PMID:200424, PMID:1653613, PMID:19604478, PMID:19553701, PMID:19890397
